Target: KLHL26
Organism: Homo sapiens
Identifier: Q53HC5
Protein name: Kelch-like protein 26

Regulation collected from pathway and interaction resources:
1. AR (Androgen receptor) regulates transcription of KLHL26 [HTRIdb; PMID 20610535]
2. Binding partners, no direction known: ACIN1 [HPRD, SPIKE; PMID 16169070]; CUL3 [HINT, InnateDB; PMID 30190310, 33961781, 34591642, 21145461]; UBQLN4 [HPRD, SPIKE; PMID 16713569]

Intercellular roles and location: intracellular